One subsystem of iJN1463, a genome-scale metabolic model of Pseudomonas putida KT2440: 15 reactions and 14 genes.

- 5,6-dihydrouracil + H2O => N-Carbamoyl-beta-alanine + H+ in the cytosol. Dihydropyrimidinase (5,6-dihydrouracil) (EC 3.5.2.2), encoded by pydB [PP_4036].
- N-Carbamoyl-beta-alanine + H2O + 2 H+ => Beta-Alanine + CO2 + Ammonium in the cytosol. B-ureidopropionase (EC 3.5.1.6), encoded by PP_0614 or hyuC [PP_4034].
- 5,6-Dihydrothymine + H2O => 3-Ureidoisobutyrate + H+ in the cytosol. Dihydropyrimidinase (dihydrothymine) (EC 3.5.2.2), encoded by pydB [PP_4036].
- 3-Ureidoisobutyrate + H2O + 2 H+ => L-3-Amino-isobutanoate + CO2 + Ammonium in the cytosol. Beta ureidopropionase, encoded by PP_0614 or hyuC [PP_4034].
- 5-Methylcytosine + H2O + H+ => Ammonium + Thymine in the cytosol. 5-Methylcytosine aminohydrolase (EC 3.5.4.1), encoded by codA [PP_3189].
- 5,6-Dihydrothymine + Nicotinamide adenine dinucleotide phosphate <=> H+ + Nicotinamide adenine dinucleotide phosphate - reduced + Thymine in the cytosol. Dihydrothymin dehydrogenase (NADP) (EC 1.3.1.2), encoded by pydA [PP_4038] and pydX [PP_4037].
- H2O + O2 + Urate => 5-Hydroxyisourate + Hydrogen peroxide + H+ in the cytosol. Urate oxidase (EC 1.7.3.3), encoded by puuD [PP_3099].
- 5-Hydroxyisourate + H2O <=> 5-Hydroxy-2-oxo-4-ureido-2,5-dihydro-1H-imidazole-5-carboxylate in the cytosol. Hydroxyisourate hydrolase (EC 3.5.2.17), encoded by pucM [PP_4285].
- 5-Hydroxy-2-oxo-4-ureido-2,5-dihydro-1H-imidazole-5-carboxylate + H+ => Allantoin + CO2 in the cytosol. 5-Hydroxy-2-oxo-4-ureido-2,5-dihydro-1H-imidazole-5-carboxylate decarboxylase, spontaneous, encoded by pucL [PP_4287].
- Allantoin + H2O => Allantoate + H+ in the cytosol. Allantoinase (EC 3.5.2.5), encoded by puuE [PP_4286].
- Allantoate + 2 H2O + 2 H+ => CO2 + 2 Ammonium + (-)-Ureidoglycolate in the cytosol. Allantoate amidohydrolase (EC 3.5.3.9), encoded by allE [PP_3530] or PP_0614 or hyuC [PP_4034].
- H2O + 2 H+ + (-)-Ureidoglycolate => CO2 + Glyoxylate + 2 Ammonium in the cytosol. Ureidoglycolate hydrolase (EC 3.5.3.19, 3.5.1.116), encoded by allA [PP_4288].
- Allantoin (alltn__R_c) <=> Allantoin (alltn_c) in the cytosol. Allantoin racemase, encoded by PP_4310.
- 5-Hydroxy-2-oxo-4-ureido-2,5-dihydro-1H-imidazole-5-carboxylate + H+ => Allantoin + CO2 in the cytosol. 2 oxo 4 hydroxy 4 carboxy 5 ureidoimidazoline decarboxylase  alltn R producing, encoded by PP_s0001.
- 5,6-dihydrouracil + Nicotinamide adenine dinucleotide phosphate <=> H+ + Nicotinamide adenine dinucleotide phosphate - reduced + Uracil in the cytosol. Dihydrouracil dehydrogenase (NADP) (EC 1.3.1.2), encoded by pydA [PP_4038] and pydX [PP_4037].

Genes: allE, PP_0614, hyuC, puuE, PP_4310, pydB, pucM, codA, pucL, PP_s0001, allA, puuD, pydA, pydX

Subsystem: Alternate Carbon and Nitrogen source, Nucleotide Metabolism